palustric acid biosynthesis (MetaCyc pathway)

7 reactions in ModelSEED biochemistry, ordered through shared intermediates.

1. Copalyl diphosphate => PPi + Palustradiene
  ent-Copalyl-diphosphate diphosphate-lyase [ent-abieta-8(14),12-diene-forming], rxn04178; EC 4.2.3.-, 4.2.3.32
2. NADPH + O2 + H+ + Palustradiene => H2O + NADP + Palustradienol
  RXN-8523.c, rxn24980; EC 1.14.13.-
3. NADPH + O2 + H+ + Palustradienol => H2O + NADP + palustradiene-diol
  RXN-8524.c, rxn24981; EC 1.14.13.-
4. palustradiene-diol <=> H2O + Palustradienal
  RXN-8525.c, rxn24982
5. NADPH + O2 + Palustradienal => H2O + NADP + NSC 148945
  RXN-8526.c, rxn24983; EC 1.14.13.-
6. Geranylgeranyl diphosphate => Copalyl diphosphate
  (+)-Copalyl-diphosphate lyase (decyclizing), rxn15607; EC 5.5.1.12
7. Copalyl diphosphate => PPi + Palustradiene
  ent-Copalyl-diphosphate diphosphate-lyase [ent-abieta-8(14),12-diene-forming], rxn39685

Classes: Resin Acid Biosynthesis; Diterpenoid Biosynthesis; Terpenoid Biosynthesis; Secondary Metabolite Biosynthesis

Contained in: superpathway of diterpene resin acids biosynthesis